WASHC2A
Organism: Homo sapiens

Complexes listed under this subunit:
- WASHC2A, SNX27 [PDB; PDB:8ttu, PDB:8ttv, PDB:8ttt]